# procollagen-lysine,2-oxoglutarate 5-dioxygenase 2
KEGG ortholog K13645
Symbol: PLOD2
EC: 1.14.11.4

## Reactions catalysed
Protein lysine + 2-Oxoglutarate + Oxygen <=> Procollagen 5-hydroxy-L-lysine + Succinate + CO2 (R03376)

## Pathways
Lysine degradation (map00310)
Metabolic pathways (map01100)

## Diseases
Bruck syndrome (H00514)

## Functional classification
Enzymes > 1. Oxidoreductases > 1.14  Acting on paired donors, with incorporation or reduction of molecular oxygen > 1.14.11  With 2-oxoglutarate as one donor, and incorporation of one atom of oxygen into each donor > 1.14.11.4  procollagen-lysine 5-dioxygenase

## Genes in model organisms
Homo sapiens (human): PLOD2
Mus musculus (house mouse): Plod2
Rattus norvegicus (rat): Plod2
Danio rerio (zebrafish): plod2

## Cross-references
GO: 0008475

## References
Valtavaara M et al. Cloning and characterization of a novel human lysyl hydroxylase isoform highly expressed in pancreas and muscle. J Biol Chem 272:6831-4 (1997) PMID:9054364
